# L-2-hydroxyglutarate dehydrogenase, mitochondrial (gene L2HGDH, UniProt A7MBI3, BMDBP00357)

Organism: Bos taurus
Type: enzyme
EC: 1.1.99.2
General function: Involved in 2-hydroxyglutarate dehydrogenase activity

## Associated metabolites
Oxoglutaric acid; L-2-Hydroxyglutaric acid; FAD